MNXR156415: Excretion of 7-alpha-OH-gliclazide into hepatic vein

Reaction: 7-alpha-OH-gliclazide (MNXM1092008) [side 1] = 7-alpha-OH-gliclazide (MNXM1092008) [side 2]
Mass and charge balanced. Transport between compartments.
Compounds:
- 7-alpha-OH-gliclazide (MNXM1092008; biggM:7ahglz)

The same reaction in each source database:
- BiGG 7AHGLZitr: 7-alpha-OH-gliclazide [cytosol] = 7-alpha-OH-gliclazide [endoplasmic reticulum]
- BiGG 7AHGLZtev (Excretion of 7-alpha-OH-gliclazide into hepatic vein): 7-alpha-OH-gliclazide [extracellular] = 7-alpha-OH-gliclazide [cytosol]
- BiGG EX_7ahglz_e (Exchange reaction for 7-alpha-OH-gliclazide in hepatic vein): 7-alpha-OH-gliclazide [model boundary] = 7-alpha-OH-gliclazide [extracellular]
